Guideline and clinical pathway with treatment protocol
Translating Guidelines, Protocols, and Care Pathways for Hypertension Into Effective Program Implementation. Pedro Ordunez, et al. Am J Hypertens. 2026 Jan;39(1). PMC12802930, F1

Guideline and clinical pathway with treatment protocol. Panel A, WHO 2021 guideline for the pharmacologic treatment of hypertension in adults and its table of contents. Panel B, HEARTS clinical pathway and treatment protocol. (a) Clinical Practice Guideline. Adapted from Guideline for the pharmacological treatment of hypertension in adults. (b) Clinical Pathway with a Treatment Protocol. This is a prototype. Countries may adopt it as it is or adapt it to their circumstances and medication availability. To find specific examples of HEARTS Clinical Pathways, please visit this link HEARTS in the Americas: Hypertension Clinical Pathways—PAHO/WHO | Pan American Health Organization. This figure corresponds with reference number 19 of this manuscript (Campbell NRC et al.) under Copyright 2022 Pan American Health Organization. Published by Elsevier Ltd. This is an open-access article under the CC BY-NC-ND IGO license (http://creativecommons.org/licenses/by-nc-nd/3.0/igo/). 2021 World Health Organization guideline on pharmacological treatment of hypertension: Policy implications for the region of the Americas
